Geranyl diphosphate biosynthesis in Eremothecium gossypii (strain ATCC 10895 / CBS 109.51 / FGSC 9923 / NRRL Y-1056) (Yeast) (Ashbya gossypii)

Class: Isoprenoid biosynthesis

Sub-pathway: geranyl diphosphate from dimethylallyl diphosphate and isopentenyl diphosphate
Step 1 of 1: Geranylgeranyl pyrophosphate synthase, gene BTS1 (AEL238C), UniProt Q758K0, EC 2.5.1.-, 2.5.1.1, 2.5.1.29, 2.5.1.10
  isopentenyl diphosphate + dimethylallyl diphosphate = (2E)-geranyl diphosphate + diphosphate [RHEA:22408]
  isopentenyl diphosphate + (2E)-geranyl diphosphate = (2E,6E)-farnesyl diphosphate + diphosphate [RHEA:19361]
  isopentenyl diphosphate + (2E,6E)-farnesyl diphosphate = (2E,6E,10E)-geranylgeranyl diphosphate + diphosphate [RHEA:17653]
  Cofactors: Mg(2+)
  Location: Cytoplasm
  Function: Catalyzes the trans-addition of the 3 molecules of IPP onto DMAPP to form geranylgeranyl pyrophosphate. May be involved in vesicle trafficking and protein sorting (By similarity).
